Reaction: D-Glucose 6-phosphate <-> D-Fructose 6-phosphate (SABIO-RK) (part 3 of 3)

Pyrococcus furiosus: glucose-6-phosphate isomerase (EC 5.3.1.9), pgiA (P83194). Source: Evidence supporting a cis-enediol-based mechanism for Pyrococcus furiosus phosphoglucose isomerase (PMID 16580686).
  D-Fructose 6-phosphate => D-Glucose 6-phosphate; rate law Michaelis-Menten; recombinant; pH 7, 50 °C; concentration(D-Fructose 6-phosphate) 0.00015 to 0.002 M, Vmax 5e-05 M s^-1, Km(D-Fructose 6-phosphate) 0.0005 M, kcat 8.4 s^-1
  D-Fructose 6-phosphate => D-Glucose 6-phosphate; inhibited by 5-Phosphoarabinonate; rate law Competitive inhibition; recombinant; pH 7, 50 °C; concentration(5-Phosphoarabinonate) 0.0001 to 0.0005 M, concentration(D-Fructose 6-phosphate) 0.00015 to 0.002 M, Ki(5-Phosphoarabinonate) 0.00027 M
  D-Fructose 6-phosphate => D-Glucose 6-phosphate; inhibited by 5-Phospho-D-arabinonohydroxamic acid; rate law Competitive inhibition; recombinant; pH 7, 50 °C; concentration(D-Fructose 6-phosphate) 0.00015 to 0.002 M, concentration(5-Phospho-D-arabinonohydroxamic acid) 2e-06 to 1e-05 M, Ki(5-Phospho-D-arabinonohydroxamic acid) 3e-06 M
Rattus norvegicus: glucose-6-phosphate isomerase (EC 5.3.1.9). Source: Control analysis of rat liver glycolysis under different glucose concentrations. The substrate approach and the role of glucokinase (PMID 1435758).
  D-Glucose 6-phosphate => D-Fructose 6-phosphate; tissue liver; rate law Uni-Uni Reversible using Haldane relationship; pH 7.4, 35 °C; Km(D-Glucose 6-phosphate) 0.0002 M, Keq 0.4, Km(D-Fructose 6-phosphate) 0.0002 M, Vmax 4.5e-06 mol s^-1 g^-1
Rattus norvegicus: glucose-6-phosphate isomerase (EC 5.3.1.9). Source: Effect of 6-phosphogluconate on phosphoglucose isomerase in rat brain in vitro and in vivo (PMID 2709006).
  D-Glucose 6-phosphate => D-Fructose 6-phosphate; tissue brain; inhibited by 6-Phosphogluconate; rate law Competitive inhibition; pH 7.5, 37.5 °C; concentration(6-Phosphogluconate) 0 to 0.0002 M, Km(D-Glucose 6-phosphate) 0.000593 ± 3.1e-05 M, concentration(D-Glucose 6-phosphate) 0.005 M, Vmax 3.818e-05 ± 1.017e-06 mol s^-1 g^-1, Ki(6-Phosphogluconate) 4.8e-05 ± 5e-06 M
  D-Fructose 6-phosphate => D-Glucose 6-phosphate; tissue brain; inhibited by 6-Phosphogluconate; rate law Competitive inhibition; pH 7.5, 37.5 °C; Ki(6-Phosphogluconate) 4.2e-05 ± 4e-06 M, concentration(D-Fructose 6-phosphate) 0.005 M, Vmax 3.392e-05 ± 1.633e-06 mol s^-1 g^-1, concentration(6-Phosphogluconate) 0 to 0.0002 M, Km(D-Fructose 6-phosphate) 9.5e-05 ± 1.2e-05 M
Rattus norvegicus: glucose-6-phosphate isomerase (EC 5.3.1.9). Source: Permeabilization of animal cells for kinetic studies of intracellular enzymes: In situ behavior of the glycolytic enzymes of erythrocytes (PMID 6450416).
  D-Fructose 6-phosphate => D-Glucose 6-phosphate; pH 7.4, 37 °C; Km(D-Fructose 6-phosphate) 0.0001 M, concentration(D-Fructose 6-phosphate) 0.002 M, Vmax 2.5e-07 katal g^-1
  D-Fructose 6-phosphate => D-Glucose 6-phosphate; tissue erythrocyte; pH 7.4, 37 °C; concentration(D-Fructose 6-phosphate) 0.0002 M, Km(D-Fructose 6-phosphate) 0.0001 M, Vmax 1.175e-07 katal g^-1
Rattus norvegicus: glucose-6-phosphate isomerase (EC 5.3.1.9). Source: Effects of AMP and fructose 2,6-bisphosphate on fluxes between glucose 6-phosphate and triose-phosphate in renal cortical extracts (PMID 8396135).
  D-Glucose 6-phosphate => D-Fructose 6-phosphate; tissue kidney; pH 7.4, 35 °C; concentration(D-Glucose 6-phosphate) 0.001 M, Vmax 6.667e-06 M s^-1 g^-1, Km(D-Glucose 6-phosphate) 0.00014 M
  D-Glucose 6-phosphate => D-Fructose 6-phosphate; tissue kidney; inhibited by AMP; pH 7.4, 35 °C; Km(D-Glucose 6-phosphate) 0.00014 M, concentration(AMP) 1e-05 M, Vmax 7.833e-06 ± 5.167e-07 M s^-1 g^-1, concentration(D-Glucose 6-phosphate) 0.001 M
  D-Glucose 6-phosphate => D-Fructose 6-phosphate; tissue kidney; inhibited by D-Fructose 2,6-bisphosphate; pH 7.4, 35 °C; Vmax 8.333e-06 M s^-1 g^-1, Km(D-Glucose 6-phosphate) 0.00015 ± 1.4e-05 M, concentration(D-Glucose 6-phosphate) 0.001 M, concentration(D-Fructose 2,6-bisphosphate) 1e-05 M
  D-Glucose 6-phosphate => D-Fructose 6-phosphate; tissue kidney; inhibited by AMP, D-Fructose 2,6-bisphosphate; pH 7.4, 35 °C; concentration(D-Fructose 2,6-bisphosphate) 1e-05 M, concentration(AMP) 1e-05 M, Vmax 6.833e-06 ± 6.683e-07 M s^-1 g^-1, concentration(D-Glucose 6-phosphate) 0.001 M, Km(D-Glucose 6-phosphate) 0.00015 M
Rattus norvegicus: glucose-6-phosphate isomerase (EC 5.3.1.9), Gpi (Q6P6V0). Source: The stimulus-secretion coupling of glucose-induced insulin release. Fasting-induced adaptation of key glycolytic enzymes in isolated islets (PMID 130379).
  D-Fructose 6-phosphate => D-Glucose 6-phosphate; tissue pancreatic islet; concentration(D-Fructose 6-phosphate) 0.0003 M, specific enz. activity 5.972e-06 ± 3.889e-07 mol s^-1 g^-1
  D-Fructose 6-phosphate => D-Glucose 6-phosphate; tissue pancreatic islet; concentration(D-Fructose 6-phosphate) 0.0003 M, specific enz. activity 6.444e-06 ± 7.5e-07 mol s^-1 g^-1
Rattus norvegicus: glucose-6-phosphate isomerase (EC 5.3.1.9), Gpi (Q6P6V0). Source: Effect of 6-phosphogluconate on phosphoglucose isomerase in rat brain in vitro and in vivo (PMID 2709006).
  D-Glucose 6-phosphate => D-Fructose 6-phosphate; tissue brain; inhibited by 6-Phosphogluconate; rate law Competitive inhibition; pH 7.5, 37.5 °C; Km(D-Glucose 6-phosphate) 0.000595 ± 2.2e-05 M, concentration(D-Glucose 6-phosphate) 0.005 M, Ki(6-Phosphogluconate) 4.2e-05 ± 2e-06 M, concentration(6-Phosphogluconate) 0 to 0.0002 M, Vmax 3.963e-05 ± 8.5e-07 mol s^-1 g^-1
  D-Fructose 6-phosphate => D-Glucose 6-phosphate; tissue brain; inhibited by 6-Phosphogluconate; rate law Competitive inhibition; pH 7.5, 37.5 °C; Km(D-Fructose 6-phosphate) 0.000114 ± 1e-05 M, Vmax 3.722e-05 ± 1.233e-06 mol s^-1 g^-1, concentration(D-Fructose 6-phosphate) 0.005 M, Ki(6-Phosphogluconate) 4.8e-05 ± 3e-06 M, concentration(6-Phosphogluconate) 0 to 0.0002 M
Rattus norvegicus: glucose-6-phosphate isomerase (EC 5.3.1.9), Gpi (Q6P6V0). Source: The stimulus-secretion coupling of glucose-induced insulin release: enzymes of mannose metabolism in pancreatic islets (PMID 7030220).
  D-Glucose 6-phosphate => D-Fructose 6-phosphate; tissue pancreatic islet; rate law Michaelis-Menten; pH 5.5, 37 °C; concentration(D-Glucose 6-phosphate) 0 to 0.005 M, Km(D-Glucose 6-phosphate) 0.0009 M
Rattus norvegicus: glucose-6-phosphate isomerase (EC 5.3.1.9), Gpi (Q6P6V0). Source: Two interconvertible forms of glucose-6-phosphate isomerase in rat muscle (PMID 8485472).
  D-Fructose 6-phosphate => D-Glucose 6-phosphate; tissue muscle; rate law Michaelis-Menten; pH 8.3, 30 °C; concentration(D-Fructose 6-phosphate) 0.004 M, Km(D-Fructose 6-phosphate) 5e-05 M, Vmax 0.003133 mol s^-1 g^-1
  D-Fructose 6-phosphate => D-Glucose 6-phosphate; tissue muscle; rate law Michaelis-Menten; pH 8.3, 30 °C; concentration(D-Fructose 6-phosphate) 0.004 M, Km(D-Fructose 6-phosphate) 0.00012 M, Vmax 0.005017 mol s^-1 g^-1
  D-Fructose 6-phosphate => D-Glucose 6-phosphate; tissue muscle; inhibited by 6-Phosphogluconate; rate law Inhibition; pH 8.3, 30 °C; Ki(6-Phosphogluconate) 4e-05 M
  D-Fructose 6-phosphate => D-Glucose 6-phosphate; tissue muscle; inhibited by 6-Phosphogluconate; rate law Inhibition; pH 8.3, 30 °C; Ki(6-Phosphogluconate) 7e-05 M
Rhizobium meliloti: glucose-6-phosphate isomerase (EC 5.3.1.9).
  D-Fructose 6-phosphate => D-Glucose 6-phosphate; rate law Michaelis-Menten; recombinant; pH 7.4, 50 °C; concentration(D-Fructose 6-phosphate) 0.005 M, Vmax 5e-06 katal g^-1, Km(D-Fructose 6-phosphate) 0.0008 M
  D-Fructose 6-phosphate => D-Glucose 6-phosphate; rate law Inhibition; recombinant; pH 7.4, 50 °C; concentration(D-Fructose 6-phosphate) 0.005 M, Ki(D-Erythrose 4-phosphate) 0.0018 M
Rhizobium meliloti: glucose-6-phosphate isomerase (EC 5.3.1.9), pgiA1 (Q92MQ8). Source: Cupin-type phosphoglucose isomerases (Cupin-PGIs) constitute a novel metal-dependent PGI family representing a convergent line of PGI evolution (PMID 15716432).
  D-Glucose 6-phosphate => D-Fructose 6-phosphate; rate law Michaelis-Menten; recombinant; pH 7.4, 50 °C; Km(D-Glucose 6-phosphate) 0.0004 M, concentration(D-Glucose 6-phosphate) 0.0001 to 0.015 M, Vmax 8.334e-06 katal g^-1
  D-Fructose 6-phosphate => D-Glucose 6-phosphate; inhibited by Sorbitol 6-phosphate; rate law Inhibition; recombinant; pH 7.4, 50 °C; Ki(Sorbitol 6-phosphate) 0.00054 M, concentration(D-Fructose 6-phosphate) 0.005 M
  D-Fructose 6-phosphate => D-Glucose 6-phosphate; inhibited by Ethylenediaminetetraacetic acid; recombinant; pH 7.4, 50 °C; Ki(Ethylenediaminetetraacetic acid) 0.21 M, concentration(Ethylenediaminetetraacetic acid) 0.5 M, concentration(D-Fructose 6-phosphate) 0.005 M
Saccharomyces cerevisiae: glucose-6-phosphate isomerase (EC 5.3.1.9).
  D-Glucose 6-phosphate => D-Fructose 6-phosphate; rate law Competitive inhibition; pH 8.9, 30 °C; concentration(2-Chloro-2-deoxy-D-glucose 6-phosphate) 0 to 0.0049 M, specific enz. activity 1.667e-06 katal l^-1, Km(D-Glucose 6-phosphate) 0.00103 ± 8e-05 M, Ki(2-Chloro-2-deoxy-D-glucose 6-phosphate) 0.00027 ± 2e-05 M, concentration(D-Glucose 6-phosphate) 0 to 0.00025 M
  D-Fructose 6-phosphate => D-Glucose 6-phosphate; rate law Michaelis-Menten; pH 8, 25.25 °C; kcat 3720 ± 280 s^-1, kcat/Km(D-Fructose 6-phosphate) 9.2e+05 ± 4.6e+05 M^-1 s^-1, concentration(D-Fructose 6-phosphate) 0.00388 to 0.00969 M, Km(D-Fructose 6-phosphate) 0.0041 ± 0.002 M, concentration(unknown compound) 2.52e-09 M
  D-Glucose 6-phosphate => D-Fructose 6-phosphate; pH 8, 37 °C; Vmax 2.417e-08 M s^-1, specific enz. activity 1.667e-07 katal l^-1, concentration(D-Glucose 6-phosphate) 0.003 M, Km(D-Glucose 6-phosphate) 0.00055 M
  D-Glucose 6-phosphate => D-Fructose 6-phosphate; pH 8, 37 °C; concentration(D-Glucose 6-phosphate) 5e-07 to 2e-05 M, Km(D-Glucose 6-phosphate) 0.00055 M
  D-Glucose 6-phosphate => D-Fructose 6-phosphate; pH 8, 37 °C; Km(D-Glucose 6-phosphate) 0.00096 M, concentration(D-Glucose 6-phosphate) 0.0001 M
  D-Glucose 6-phosphate => D-Fructose 6-phosphate; pH 8, 37 °C; concentration(D-Glucose 6-phosphate) 0.0005 M, Km(D-Glucose 6-phosphate) 0.00063 M
  D-Fructose 6-phosphate => D-Glucose 6-phosphate; pH 8, 37 °C; concentration(D-Fructose 6-phosphate) 5e-05 to 0.002 M, Vmax 2.5e-08 katal l^-1, Km(D-Fructose 6-phosphate) 0.00085 M
  D-Fructose 6-phosphate => D-Glucose 6-phosphate; rate law Competitive inhibition; pH 7; Vmax 0.003233 katal g^-1, concentration(D-Fructose 6-phosphate) 0.00025 to 0.002 M, concentration(unknown compound) 6.3e-05 mg/ml, concentration(Phosphate) 0 to 0.3 M, Ki(Phosphate) 0.008 M
  D-Glucose 6-phosphate => D-Fructose 6-phosphate; rate law Michaelis-Menten; pH 7.5, 25 °C; Vmax 0.02283 ± 0.001 mol s^-1 g^-1, Km(D-Glucose 6-phosphate) 0.00165 ± 0.00015 M, kcat 1410 s^-1
  D-Fructose 6-phosphate => D-Glucose 6-phosphate; rate law Michaelis-Menten; recombinant; pH 6.5, 30 °C; Km(D-Fructose 6-phosphate) 0.000307 ± 2.1e-05 M, concentration(D-Fructose 6-phosphate) 0 to 0.002 M
Saccharomyces cerevisiae: glucose-6-phosphate isomerase (EC 5.3.1.9), PGI1 (P12709).
  D-Fructose 6-phosphate => D-Glucose 6-phosphate; rate law Michaelis-Menten; recombinant; pH 6.5, 30 °C; concentration(unknown compound) 6.67e-10 M, concentration(D-Fructose 6-phosphate) 0 to 0.002 M, kcat 247.2 ± 5.1 s^-1, Km(D-Fructose 6-phosphate) 0.000307 ± 2.1e-05 M
Saccharomyces cerevisiae: glucose-6-phosphate isomerase (EC 5.3.1.9), PGI1 (P12709).
  D-Glucose 6-phosphate => D-Fructose 6-phosphate; concentration(unknown compound) 0.0001383 M, concentration(D-Fructose 6-phosphate) 0.0002354 M, Km(D-Fructose 6-phosphate) 0.000307 M, concentration(D-Glucose 6-phosphate) 0.0007725 M, Keq 0.29, Km(D-Glucose 6-phosphate) 0.001026 M, kcat 487.4 s^-1
Saccharomyces cerevisiae: glucose-6-phosphate isomerase (EC 5.3.1.9), PGI1 (P12709). Source: Polarimetry as a general method for enzyme assays (PMID 1275242).
  D-Fructose 6-phosphate => D-Glucose 6-phosphate; concentration(D-Fructose 6-phosphate) 0.029 M, Keq 2.2, concentration(Enzyme) 0.0001 to 0.0005 mg/ml
Saccharomyces cerevisiae: glucose-6-phosphate isomerase (EC 5.3.1.9), PGI1 (P12709). Source: Studies of 1-deoxy-D-fructose, 1-deoxy-D-glucitol, and 1-deoxy-D-minnitol as antimetabolites (PMID 135580).
  D-Fructose 6-phosphate => D-Glucose 6-phosphate; rate law Michaelis-Menten; pH 8, 30 °C; Km(D-Fructose 6-phosphate) 0.00071 M
  D-Fructose 6-phosphate => D-Glucose 6-phosphate; inhibited by 1-Deoxy-D-fructose 6-phosphate; rate law Competitive inhibition; pH 8, 30 °C; Ki(1-Deoxy-D-fructose 6-phosphate) 0.0011 M
Saccharomyces cerevisiae: glucose-6-phosphate isomerase (EC 5.3.1.9), PGI1 (P12709). Source: Importance of product/reactant equilibration in the kinetics of the phosphoglucose isomerization reaction by differential stopped flow microcalorimetry (PMID 15158492).
  D-Glucose 6-phosphate => D-Fructose 6-phosphate; rate law Michaelis-Menten; pH 8, 20.25 °C; concentration(unknown compound) 2.52e-09 M, Km(D-Glucose 6-phosphate) 0.00264 ± 0.00088 M, concentration(D-Glucose 6-phosphate) 0.00673 to 0.0194 M, kcat/Km(D-Glucose 6-phosphate) 3.2e+05 ± 1e+05 M^-1 s^-1, kcat 852 ± 86 s^-1
  D-Fructose 6-phosphate => D-Glucose 6-phosphate; rate law Michaelis-Menten; pH 8, 20.25 °C; kcat 2780 ± 340 s^-1, Km(D-Fructose 6-phosphate) 0.00262 ± 0.00055 M, kcat/Km(D-Fructose 6-phosphate) 1.06e+06 ± 2.2e+05 M^-1 s^-1, concentration(D-Fructose 6-phosphate) 0.0037 to 0.01132 M, concentration(unknown compound) 2.52e-09 M
  D-Glucose 6-phosphate => D-Fructose 6-phosphate; rate law Michaelis-Menten; pH 8, 25.25 °C; Km(D-Glucose 6-phosphate) 0.0038 ± 0.0012 M, kcat 1470 ± 60 s^-1, concentration(unknown compound) 2.52e-09 M, concentration(D-Glucose 6-phosphate) 0.00395 to 0.0158 M, kcat/Km(D-Glucose 6-phosphate) 3.6e+05 ± 1.2e+05 M^-1 s^-1
  D-Fructose 6-phosphate => D-Glucose 6-phosphate; rate law Michaelis-Menten; pH 8, 30.25 °C; concentration(unknown compound) 2.52e-09 M, Km(D-Fructose 6-phosphate) 0.0032 ± 0.0011 M, concentration(D-Fructose 6-phosphate) 0.00575 to 0.0175 M, kcat/Km(D-Fructose 6-phosphate) 2.34e+06 ± 8e+05 M^-1 s^-1, kcat 7480 ± 200 s^-1
  D-Fructose 6-phosphate => D-Glucose 6-phosphate; rate law Michaelis-Menten; pH 8, 38.25 °C; kcat/Km(D-Fructose 6-phosphate) 1.46e+06 ± 9e+05 M^-1 s^-1, kcat 1.142e+04 ± 1040 s^-1, concentration(unknown compound) 2.52e-09 M, concentration(D-Fructose 6-phosphate) 0.00352 to 0.014 M, Km(D-Fructose 6-phosphate) 0.0078 ± 0.0048 M
Saccharomyces cerevisiae: glucose-6-phosphate isomerase (EC 5.3.1.9), PGI1 (P12709). Source: Analysis of the dynamics of relaxation type oscillation in glycolysis of yeast extracts (PMID 1832975).
  D-Glucose 6-phosphate => D-Fructose 6-phosphate; Keq 0.28
Saccharomyces cerevisiae: glucose-6-phosphate isomerase (EC 5.3.1.9), PGI1 (P12709). Source: Measuring enzyme activities under standardized in vivo-like conditions for systems biology (PMID 20067525).
  D-Fructose 6-phosphate => D-Glucose 6-phosphate; Vmax 6.667e-05 ± 0 mol s^-1 g^-1, concentration(D-Fructose 6-phosphate) 0.002 M
  D-Fructose 6-phosphate => D-Glucose 6-phosphate; Vmax 3.333e-05 ± 1.667e-06 mol s^-1 g^-1, concentration(D-Fructose 6-phosphate) 0.002 M
Saccharomyces cerevisiae: glucose-6-phosphate isomerase (EC 5.3.1.9), PGI1 (P12709). Source: Phosphoglucoisomerase-catalyzed interconversion of hexose phosphates: a model for the interconversion of D-[2-3H]glucose 6-phosphate and D-[1-3H]fructose 6-phosphate (PMID 2116912).
  D-Glucose 6-phosphate => D-Fructose 6-phosphate; concentration(D-Glucose 6-phosphate) 0.0002 M, Keq 3.16 ± 0.13, specific enz. activity 1.667e-09 katal l^-1
  D-Glucose 6-phosphate => D-Fructose 6-phosphate; Keq 5.73 ± 0.43, specific enz. activity 1.667e-09 katal l^-1, concentration(D-Glucose 6-phosphate) 0.0002 M
  D-Fructose 6-phosphate => D-Glucose 6-phosphate; pH 8, 37 °C; Vmax 1.025e-07 M s^-1, Km(D-Glucose 6-phosphate) 0.00085 M, concentration(D-Glucose 6-phosphate) 0.004 M, specific enz. activity 5e-08 katal l^-1
Saccharomyces cerevisiae: glucose-6-phosphate isomerase (EC 5.3.1.9), PGI1 (P12709). Source: A model of yeast glycolysis based on a consistent kinetic characterisation of all its enzymes (PMID 23831062).
  D-Glucose 6-phosphate => D-Fructose 6-phosphate; rate law Michaelis-Menten; recombinant; pH 6.5, 30 °C; concentration(D-Glucose 6-phosphate) 0 to 0.025 M, Km(D-Glucose 6-phosphate) 0.00103 ± 0.000196 M, kcat 487 ± 18 s^-1
Saccharomyces cerevisiae: glucose-6-phosphate isomerase (EC 5.3.1.9), PGI1 (P12709). Source: A new regulatory principle for in vivo biochemistry: pleiotropic low affinity regulation by the adenine nucleotides--illustrated for the glycolytic enzymes of Saccharomyces cerevisiae (PMID 23856461).
  D-Glucose 6-phosphate => D-Fructose 6-phosphate; rate law Michaelis-Menten; pH 6.8, 30 °C; Vmax 3.25e-05 ± 3e-06 mol s^-1 g^-1, concentration(D-Glucose 6-phosphate) 0 to 0.025 M, Km(D-Glucose 6-phosphate) 0.0018 ± 0.00016 M
  D-Glucose 6-phosphate => D-Fructose 6-phosphate; activated by Mg2+; inhibited by ATP; rate law Mixed inhibition; pH 6.8, 30 °C; concentration(D-Glucose 6-phosphate) 0 to 0.025 M, Ki(ATP) 0.0039 ± 0.00047 M, Ki(ATP) 0.0032 ± 0.00067 M, concentration(ATP) 0.0001 to 0.01 M, concentration(Mg2+) 0.0001 to 0.01 M
  D-Glucose 6-phosphate => D-Fructose 6-phosphate; activated by Mg2+; inhibited by ADP; rate law Mixed inhibition; pH 6.8, 30 °C; concentration(D-Glucose 6-phosphate) 0 to 0.025 M, concentration(Mg2+) 0.0001 to 0.01 M, Ki(ADP) 0.018 ± 0.0021 M, concentration(ADP) 0.0001 to 0.01 M, Ki(ADP) 0.0042 ± 0.00048 M
  D-Glucose 6-phosphate => D-Fructose 6-phosphate; activated by Mg2+; inhibited by AMP; rate law Mixed inhibition; pH 6.8, 30 °C; Ki(AMP) 0.0037 ± 0.00049 M, concentration(D-Glucose 6-phosphate) 0 to 0.025 M, concentration(AMP) 0.0001 to 0.01 M, Ki(AMP) 0.014 ± 0.0022 M, concentration(Mg2+) 0.0001 to 0.01 M
Saccharomyces cerevisiae: glucose-6-phosphate isomerase (EC 5.3.1.9), PGI1 (P12709). Source: Phosphoglucoisomerase-catalyzed interconversion of hexose-phosphates. Isotopic discrimination between hydrogen and tritium (PMID 2779547).
  D-Glucose 6-phosphate => D-Fructose 6-phosphate; Vmax 3.633e-10 ± 1.5e-11 M s^-1, concentration(D-Glucose 6-phosphate) 5e-07 M
  D-Glucose 6-phosphate => D-Fructose 6-phosphate; Vmax 6.468e-09 ± 6.833e-11 M s^-1, concentration(D-Glucose 6-phosphate) 1e-05 M
  D-Glucose 6-phosphate => D-Fructose 6-phosphate; pH 8, 37 °C; Km(D-Glucose 6-phosphate) 0.0008 M, concentration(D-Glucose 6-phosphate) 0.0002 M
  D-Glucose 6-phosphate => D-Fructose 6-phosphate; pH 8, 37 °C; concentration(D-Glucose 6-phosphate) 0.002 M, Km(D-Glucose 6-phosphate) 0.00045 M
Saccharomyces cerevisiae: glucose-6-phosphate isomerase (EC 5.3.1.9), PGI1 (P12709). Source: Glucosephosphate isomerase from Trypanosoma brucei. Cloning and characterization of the gene and analysis of the enzyme (PMID 2792108).
  D-Fructose 6-phosphate => D-Glucose 6-phosphate; inhibited by 6-Phosphogluconate; rate law Michaelis-Menten; pH 7.6, 25 °C; Vmax 0.0115 katal g^-1, concentration(D-Fructose 6-phosphate) 0.0013 M, Km(D-Fructose 6-phosphate) 0.000167 ± 4.8e-05 M
  D-Fructose 6-phosphate => D-Glucose 6-phosphate; inhibited by Suramin; rate law Mixed inhibition; pH 7.6, 25 °C; Ki(Suramin) 0.00029 M
  D-Fructose 6-phosphate => D-Glucose 6-phosphate; inhibited by 6-Phosphogluconate; rate law Competitive inhibition; pH 7.6, 25 °C; Ki(6-Phosphogluconate) 0.00048 ± 0.00012 M
Saccharomyces cerevisiae: glucose-6-phosphate isomerase (EC 5.3.1.9), PGI1 (P12709). Source: The deoxyfluoro-D-glucopyranose 6-phosphates and their effect on yeast glucose phosphate isomerase (PMID 4269121).
  D-Glucose 6-phosphate => D-Fructose 6-phosphate; rate law Michaelis-Menten; pH 8.9, 30 °C; Km(D-Glucose 6-phosphate) 0.00087 ± 0.00022 M, specific enz. activity 1.667e-06 katal l^-1, concentration(D-Glucose 6-phosphate) 0 to 0.00025 M
  D-Glucose 6-phosphate => D-Fructose 6-phosphate; inhibited by 2-Deoxy-2-fluoro-D-glucose 6-phosphate; rate law Competitive inhibition; pH 8.9, 30 °C; Km(D-Glucose 6-phosphate) 0.00085 ± 8e-05 M, concentration(D-Glucose 6-phosphate) 0 to 0.00025 M, concentration(2-Deoxy-2-fluoro-D-glucose 6-phosphate) 0 to 0.0049 M, Ki(2-Deoxy-2-fluoro-D-glucose 6-phosphate) 0.0113 ± 0.0025 M, specific enz. activity 1.667e-06 katal l^-1
  D-Glucose 6-phosphate => D-Fructose 6-phosphate; inhibited by 2-Deoxy-D-arabino-hexose 6-phosphate; rate law Competitive inhibition; pH 8.9, 30 °C; concentration(2-Deoxy-D-arabino-hexose 6-phosphate) 0 to 0.0049 M, specific enz. activity 1.667e-06 katal l^-1, Km(D-Glucose 6-phosphate) 0.00086 ± 7e-05 M, concentration(D-Glucose 6-phosphate) 0 to 0.00025 M, Ki(2-Deoxy-D-arabino-hexose 6-phosphate) 0.0019 ± 0.0002 M
  D-Glucose 6-phosphate => D-Fructose 6-phosphate; inhibited by D-Glucosamine 6-phosphate; rate law Competitive inhibition; pH 8.9, 30 °C; concentration(D-Glucosamine 6-phosphate) 0 to 0.0049 M, Km(D-Glucose 6-phosphate) 0.00081 ± 8e-05 M, concentration(D-Glucose 6-phosphate) 0 to 0.00025 M, Ki(D-Glucosamine 6-phosphate) 0.0029 ± 0.0009 M, specific enz. activity 1.667e-06 katal l^-1
Saccharomyces cerevisiae: glucose-6-phosphate isomerase (EC 5.3.1.9), PGI1 (P12709). Source: Kinetics of glucosephosphate isomerase activity on fructose in the presence of arsenate. Reactivity of alcoholic groups with arsenate (PMID 5472717).
  D-Fructose 6-phosphate => D-Glucose 6-phosphate; inhibited by Arsenate; rate law Competitive inhibition; pH 7; Ki(Arsenate) 0.01 M, concentration(Arsenate) 0 to 0.3 M, concentration(D-Fructose 6-phosphate) 0.00025 to 0.002 M, concentration(unknown compound) 6.3e-05 mg/ml, Vmax 0.003233 katal g^-1
Salmonella typhimurium: glucose-6-phosphate isomerase (EC 5.3.1.9).
  D-Fructose 6-phosphate => D-Glucose 6-phosphate; rate law Inhibition; recombinant; pH 7.2, 37 °C; Ki(Sorbitol 6-phosphate) 0.00036 M, concentration(D-Fructose 6-phosphate) 0.005 M
  D-Fructose 6-phosphate => D-Glucose 6-phosphate; recombinant; pH 7.2, 37 °C; concentration(Zn2+) 5e-06 to 0.003 M, Ki(Ethylenediaminetetraacetic acid) 0.12 M, Km(Zn2+) 2.2e-05 M, concentration(Ethylenediaminetetraacetic acid) 0.5 M, concentration(D-Fructose 6-phosphate) 0.005 M, Vmax 1.167e-05 katal g^-1
Salmonella typhimurium: glucose-6-phosphate isomerase (EC 5.3.1.9). Source: Cupin-type phosphoglucose isomerases (Cupin-PGIs) constitute a novel metal-dependent PGI family representing a convergent line of PGI evolution (PMID 15716432).
  D-Glucose 6-phosphate => D-Fructose 6-phosphate; rate law Michaelis-Menten; recombinant; pH 7.2, 37 °C; Km(D-Glucose 6-phosphate) 0.001 M, Vmax 2.5e-05 katal g^-1, concentration(D-Glucose 6-phosphate) 0.0001 to 0.015 M
  D-Fructose 6-phosphate => D-Glucose 6-phosphate; rate law Michaelis-Menten; recombinant; pH 7.2, 37 °C; Km(D-Fructose 6-phosphate) 0.003 M, concentration(D-Fructose 6-phosphate) 0.005 M, Vmax 8.334e-06 katal g^-1
  D-Fructose 6-phosphate => D-Glucose 6-phosphate; inhibited by 6-Phospho-D-gluconate; rate law Inhibition; recombinant; pH 7.2, 37 °C; Ki(6-Phospho-D-gluconate) 0.003 M, concentration(D-Fructose 6-phosphate) 0.005 M
  D-Fructose 6-phosphate => D-Glucose 6-phosphate; inhibited by Ethylenediaminetetraacetic acid; cofactor Ni2+; recombinant; pH 7.2, 37 °C; concentration(Ni2+) 5e-06 to 0.003 M, concentration(D-Fructose 6-phosphate) 0.005 M, Vmax 2e-05 katal g^-1, Km(Ni2+) 2.2e-05 M, Ki(Ethylenediaminetetraacetic acid) 0.12 M, concentration(Ethylenediaminetetraacetic acid) 0.5 M
  D-Fructose 6-phosphate => D-Glucose 6-phosphate; inhibited by Ethylenediaminetetraacetic acid; cofactor Fe2+; recombinant; pH 7.2, 37 °C; concentration(D-Fructose 6-phosphate) 0.005 M, concentration(Ethylenediaminetetraacetic acid) 0.5 M, Km(Fe2+) 5e-05 M, Ki(Ethylenediaminetetraacetic acid) 0.12 M, Vmax 8.334e-06 katal g^-1, concentration(Fe2+) 5e-06 to 0.003 M
  D-Fructose 6-phosphate => D-Glucose 6-phosphate; inhibited by Ethylenediaminetetraacetic acid; cofactor Mn2+; recombinant; pH 7.2, 37 °C; concentration(D-Fructose 6-phosphate) 0.005 M, Km(Mn2+) 3.8e-05 M, Ki(Ethylenediaminetetraacetic acid) 0.12 M, concentration(Mn2+) 5e-06 to 0.003 M, Vmax 2e-05 katal g^-1, concentration(Ethylenediaminetetraacetic acid) 0.5 M
Spinacia oleracea: glucose-6-phosphate isomerase (EC 5.3.1.9).
  D-Fructose 6-phosphate => D-Glucose 6-phosphate; rate law Michaelis-Menten; pH 8.8, 25 °C; concentration(D-Fructose 6-phosphate) 0.001 M, Km(D-Fructose 6-phosphate) 0.0003 M
  D-Glucose 6-phosphate => D-Fructose 6-phosphate; rate law Michaelis-Menten; pH 7.6, 25 °C; concentration(D-Glucose 6-phosphate) 0.05 M, Km(D-Glucose 6-phosphate) 0.008 M
  D-Glucose 6-phosphate => D-Fructose 6-phosphate; rate law Michaelis-Menten; pH 7.6, 25 °C; concentration(D-Glucose 6-phosphate) 0.05 M, Km(D-Glucose 6-phosphate) 0.0059 M
Thermococcus litoralis: glucose-6-phosphate isomerase (EC 5.3.1.9).
  D-Glucose 6-phosphate => D-Fructose 6-phosphate; rate law Michaelis-Menten; recombinant; pH 7.5, 50 °C; Km(D-Glucose 6-phosphate) 0.0117 M, kcat 42 s^-1, concentration(D-Glucose 6-phosphate) 0.0005 to 0.02 M, Vmax 0.0007583 mol s^-1 g^-1, kcat/Km(D-Glucose 6-phosphate) 3500 M^-1 s^-1
  D-Fructose 6-phosphate => D-Glucose 6-phosphate; rate law Michaelis-Menten; recombinant; pH 7.5, 50 °C; concentration(D-Fructose 6-phosphate) 5e-05 to 0.005 M, Vmax 0.00121 mol s^-1 g^-1, kcat 26 s^-1, Km(D-Fructose 6-phosphate) 0.0017 M, kcat/Km(D-Fructose 6-phosphate) 1.6e+04 M^-1 s^-1
  D-Fructose 6-phosphate => D-Glucose 6-phosphate; rate law Competitive inhibition; recombinant; pH 7.5, 50 °C; concentration(D-Fructose 6-phosphate) 0.001 to 0.01 M, concentration(Fructose 1-phosphate) 0.00025 to 0.003 M, Ki(Fructose 1-phosphate) 0.004 M
  D-Fructose 6-phosphate => D-Glucose 6-phosphate; rate law Competitive inhibition; recombinant; pH 7.5, 50 °C; Ki(Fructose 1,6-bisphosphate) 0.012 M, concentration(Fructose 1,6-bisphosphate) 0.002 to 0.024 M, concentration(D-Fructose 6-phosphate) 0.001 to 0.01 M
  D-Fructose 6-phosphate => D-Glucose 6-phosphate; rate law Competitive inhibition; recombinant; pH 7.5, 50 °C; concentration(Mannose 6-phosphate) 0.00025 to 0.003 M, concentration(D-Fructose 6-phosphate) 0.001 to 0.01 M, Ki(Mannose 6-phosphate) 0.0023 M
  D-Fructose 6-phosphate => D-Glucose 6-phosphate; rate law Competitive inhibition; recombinant; pH 7.5, 50 °C; concentration(D-Fructose 6-phosphate) 0.001 to 0.01 M, concentration(6-Phosphogluconate) 2.5e-05 to 0.0003 M, Ki(6-Phosphogluconate) 0.00038 M
Thermoplasma acidophilum: glucose-6-phosphate isomerase (EC 5.3.1.9), Ta1419 (Q9HIC2). Source: Bifunctional phosphoglucose/phosphomannose isomerases from the Archaea Aeropyrum pernix and Thermoplasma acidophilum constitute a novel enzyme family within the phosphoglucose isomerase superfamily (PMID 14551194).
  D-Fructose 6-phosphate => D-Glucose 6-phosphate; rate law Michaelis-Menten; pH 7.6, 50 °C; Km(D-Fructose 6-phosphate) 0.0002 ± 3e-05 M, concentration(D-Fructose 6-phosphate) 0.005 M, Vmax 0.00095 ± 3.333e-05 katal g^-1
  D-Glucose 6-phosphate => D-Fructose 6-phosphate; rate law Michaelis-Menten; pH 7.6, 50 °C; Vmax 0.001383 ± 0.0001 katal g^-1, Km(D-Glucose 6-phosphate) 0.00072 ± 0.0002 M, concentration(D-Glucose 6-phosphate) 0.0001 to 0.015 M
Trypanosoma brucei: glucose-6-phosphate isomerase (EC 5.3.1.9), PGI (P13377). Source: Glucosephosphate isomerase from Trypanosoma brucei. Cloning and characterization of the gene and analysis of the enzyme (PMID 2792108).
  D-Fructose 6-phosphate => D-Glucose 6-phosphate; rate law Michaelis-Menten; pH 7.6, 25 °C; Km(D-Fructose 6-phosphate) 0.000122 ± 4.5e-05 M, concentration(D-Fructose 6-phosphate) 0.0013 M
  D-Fructose 6-phosphate => D-Glucose 6-phosphate; inhibited by 6-Phosphogluconate; rate law Competitive inhibition; pH 7.6, 25 °C; Ki(6-Phosphogluconate) 0.00014 ± 3e-05 M
  D-Fructose 6-phosphate => D-Glucose 6-phosphate; inhibited by Suramin; rate law Mixed inhibition; pH 7.6, 25 °C; Ki(Suramin) 0.00029 M
  D-Fructose 6-phosphate => D-Glucose 6-phosphate; inhibited by Melarsen oxide; IC50(Melarsen oxide) 0.0001 M
Trypanosoma cruzi: glucose-6-phosphate isomerase (EC 5.3.1.9). Source: Temperature modulation of growth rates and glucosephosphate isomerase isozyme activity in Trypanosoma cruzi (PMID 3553938).
  D-Fructose 6-phosphate => D-Glucose 6-phosphate; pH 7.4, 15 °C; Km(D-Fructose 6-phosphate) 0.00011 ± 2e-05 M, Vmax 8.167e-09 ± 2e-10 mol/s, concentration(D-Fructose 6-phosphate) 0 to 0.0011 M
  D-Fructose 6-phosphate => D-Glucose 6-phosphate; pH 7.4, 35 °C; concentration(D-Fructose 6-phosphate) 0 to 0.0011 M, Vmax 2.057e-07 ± 8e-10 mol/s, Km(D-Fructose 6-phosphate) 0.00021 ± 2e-05 M
  D-Fructose 6-phosphate => D-Glucose 6-phosphate; pH 7.4, 15 °C; Km(D-Fructose 6-phosphate) 0.00011 to 0.00021 M, concentration(D-Fructose 6-phosphate) 0 to 0.0011 M, Vmax 8.167e-09 to 2.057e-07 mol/s
Ustilago maydis: glucose-6-phosphate isomerase (EC 5.3.1.9). Source: Glycolysis in Ustilago maydis (PMID 18803552).
  D-Fructose 6-phosphate => D-Glucose 6-phosphate; concentration(D-Fructose 6-phosphate) 0.005 M, Vmax 4.333e-05 ± 1.333e-05 mol s^-1 g^-1
  D-Fructose 6-phosphate => D-Glucose 6-phosphate; Vmax 1.833e-05 ± 5e-06 mol s^-1 g^-1, Vmax 2.667e-05 ± 1.667e-06 mol s^-1 g^-1, concentration(D-Fructose 6-phosphate) 0.005 M, Vmax 5e-05 ± 1.667e-05 mol s^-1 g^-1, Vmax 3.667e-05 ± 8.333e-06 mol s^-1 g^-1